St6gal1 Mmus regulation of adipocyte differentiation
Organism: Mus musculus
Type: Gene Ontology causal activity model
Gene products: Itgb1, St6gal1

Activities:
1. sialyltransferase activity, enabled by St6gal1 [mutant phenotype: PMID 28031460]
   input: Itgb1 [PMID 28031460]
   part of: protein sialylation (input Itgb1) [PMID 28031460]
2. activity of St6gal1 [mutant phenotype: PMID 28031460]
   is causally upstream of or within negative regulation of brown fat cell differentiation [mutant phenotype: PMID 28031460]